Organism: Homo sapiens

Regulation collected from pathway and interaction resources:
1. MAPK1 (Mitogen-activated protein kinase 1) inhibits [this gene product] [SIGNOR; PMID 19204783]
2. Signalling regulators without a cited paper, each activates [this gene product]: LTA, TNFSF14 [KEGG]
3. Small molecules without a cited paper, each acts on [this gene product]: 444795 [CancerDrugsDB]
4. Binding partners, no direction known: HDAC3 [HINT, HPRD, Lit-BM-17; PMID 11463856, 12943985, 14521922, 19204783, 21670149]; HDAC4 [HINT, HPRD; PMID 11463856, 12943985]

Intercellular roles and location: intracellular
NetPath pathways: Androgen receptor (AR)
SignaLink pathways: Nuclear hormone receptor

Target: NR2C1
Identifier: P13056
Protein name: Nuclear receptor subfamily 2 group C member 1